Pathway figure: Altering the Mitochondrial Fatty Acid Synthesis (mtFASII) Pathway Modulates Cellular Metabolic States and Bioactive Lipid Profiles as Revealed by Metabolomic Profiling
Paper: Altering the Mitochondrial Fatty Acid Synthesis (mtFASII) Pathway Modulates Cellular Metabolic States and Bioactive Lipid Profiles as Revealed by Metabolomic Profiling. Hayley B. Clay, et al. PLoS One. 2016;11(3):e0151171. PMC4786287, F4
Possible Homo sapiens genes, matched automatically to the figure's text: MECR, CTRL, NDUFAB1, PAEP

Caption: Levels of metabolites from glycolysis and the sorbitol pathway were analyzed in whole ACP KD and MECR OX cells and their respective controls using metabolomics, which included UHLC/MS/MS and GC/MS, as described in Experimental Procedures. Glycolysis intermediates that were identified are indicated with arrows and a corresponding box plot. Y-axes for box plots indicate scaled intensity, except where indicated otherwise. Direction of metabolite level change compared to control in ACP KD cells is indicated by gray arrows, and direction of metabolite level change relative to control in MECR OX cells is indicated by blue arrows. In box plots, metabolite levels are shown for ACP KD cells, MECR OX cells, and their respective controls. For each box, n = 6, and open circles indicate extreme data points.
